# Ganglioside GalNAc-GM1b(NeuGc)(d20:0)

SwissLipids class SLM:000758539.
Synonyms: N-acetyl-beta-D-galactosaminyl-(1->4)-[alpha-N-glycoloylneuraminosyl-(2->3)]-beta-D-galactosyl-(1->3)-N-acetyl-beta-D-galactosaminyl-(1->4)-beta-D-galactosyl-(1->4)-beta-D-glucosyl-(1<->1')-ceramide(d20:0)(1-)
Parent class: N-acetyl-beta-D-galactosaminyl-(1->4)-[alpha-N-glycoloylneuraminosyl-(2->3)]-beta-D-galactosyl-(1->3)-N-acetyl-beta-D-galactosaminyl-(1->4)-beta-D-galactosyl-(1->4)-beta-D-glucosyl-(11')-ceramide(1-)
Formula: C66H114N4O37R
SMILES: O[C@H]1[C@H]([C@H](O[C@H]([C@@H]1O)O[C@@H]2[C@H](O[C@@H](OC[C@@H]([C@@H](CCCCCCCCCCCCCCCCC)O)NC(=O)*)[C@@H]([C@H]2O)O)CO)CO)O[C@H]3[C@@H]([C@H]([C@@H](O)[C@H](O3)CO)O[C@@H]4O[C@@H]([C@@H]([C@@H]([C@H]4O)O[C@]5(O[C@]([C@@H]([C@H](C5)O)NC(CO)=O)([C@@H]([C@@H](CO)O)O)[H])C([O-])=O)O[C@H]6[C@@H]([C@H]([C@@H](O)[C@H](O6)CO)O)NC(C)=O)CO)NC(C)=O
ChEBI: CHEBI:141980
Lipid structures in the class: 85